Alanine, aspartate and glutamate metabolism; rn00330 Arginine and proline metabolism; rn00630 Glyoxylate and dicarboxylate metabolism; rn00910 Nitrogen metabolism; rn01100 Metabolic pathways; rn01120 Microbial metabolism in diverse environments; rn01230 Biosynthesis of amino acids in Acinetobacter baumannii ATCC 19606 = CIP 70.34 = JCM 6841
Subsystem of Curated model of A. baumannii ATCC 19606 (BioModels MODEL2406250008), a genome-scale metabolic model of Acinetobacter baumannii ATCC 19606 = CIP 70.34 = JCM 6841. It holds 1 reaction and 2 genes.

- L-Glutamate + Ammonia + ATP => L-Glutamine + ADP + Orthophosphate in the cytoplasm. L-Glutamate:ammonia ligase (ADP-forming) (EC 6.3.1.2), encoded by PROKKA_02198 or PROKKA_02507.